Proposed regulatory pathway of gma-miR172a involved in the flowering time control
Over-Expression of GmGIa-Regulated Soybean miR172a Confers Early Flowering in Transgenic Arabidopsis thaliana. Tao Wang, et al. Int J Mol Sci. 2016 May;17(5):645. PMC4881471, F8

Proposed regulatory pathway of gma-miR172a involved in the flowering time control. Arrows represented the up-regulation expression of the gene; T-shaped represented the down-regulation expression of the gene.

Possible Homo sapiens genes, matched automatically to the figure's text: JUND, JUNB, FOS, JUN, FOSL1, FOSB, FOSL2
